Synthesis Pathway for GDC-11 adapted from reference
PROTACs in cancer therapy: targeted degradation of GPX4, PARP and epigenetic regulators. Sunny Periyasamy, et al. J Enzyme Inhib Med Chem. 2026 Mar 26;41(1). PMC13084866, S5

Synthesis Pathway for GDC-11 adapted from reference.117
